MNXR170270: reaction in the MetaNetX namespace

Reaction: 2-(9Z,12Z-octadecadienoyl)-sn-glycero-3-phosphocholine + H(+) + tetradecanoate = 1-tetradecanoyl-2-(9Z,12Z-octadecadienoyl)-sn-glycero-3-phosphocholine + H2O
Mass and charge balanced.
Compounds:
- 2-(9Z,12Z-octadecadienoyl)-sn-glycero-3-phosphocholine (MNXM150585; chebi:76084), C26H50NO7P, charge 0, SMILES CCCCC/C=C\C/C=C\CCCCCCCC(=O)O[C@H](CO)COP(=O)([O-])OCC[N+](C)(C)C
- H(+) (MNXM1; mnx:PROTON), H, charge 1, SMILES [H+]
- tetradecanoate (MNXM314; chebi:30807), C14H27O2, charge -1, SMILES CCCCCCCCCCCCCC(=O)[O-]
- 1-tetradecanoyl-2-(9Z,12Z-octadecadienoyl)-sn-glycero-3-phosphocholine (MNXM69140; chebi:86094), C40H76NO8P, charge 0, SMILES CCCCC/C=C\C/C=C\CCCCCCCC(=O)O[C@H](COC(=O)CCCCCCCCCCCCC)COP(=O)([O-])OCC[N+](C)(C)C
- H2O (WATER; mnx:WATER), H2O, charge 0, SMILES [H]O[H]

The same reaction in each source database:
- Rhea 54388: 1-tetradecanoyl-2-(9Z,12Z-octadecadienoyl)-sn-glycero-3-phosphocholine + H2O = 2-(9Z,12Z-octadecadienoyl)-sn-glycero-3-phosphocholine + tetradecanoate + H(+)
